Curated chemical-gene interactions, Comparative Toxicogenomics Database
Organism: Gobiocypris rarus

Interactions in context:
- [the compound co-treated with bisphenol A] results in decreased expression of APOC1 mRNA (PMID 36860429)
- the compound inhibits the reaction [bisphenol A results in decreased expression of APOC2 mRNA] (PMID 36860429)
- [the compound co-treated with bisphenol A] results in decreased expression of APOE mRNA (PMID 36860429)
- the compound inhibits the reaction [bisphenol A results in decreased activity of CAT protein] (PMID 36860429)
- the compound inhibits the reaction [bisphenol A results in increased activity of FASN protein] (PMID 36860429)
- the compound inhibits the reaction [bisphenol A results in decreased expression of GPD1A mRNA] (PMID 36860429)
- [the compound co-treated with bisphenol A] results in decreased expression of PGK1 mRNA (PMID 36860429)
- the compound inhibits the reaction [bisphenol A results in decreased expression of TPI1 mRNA] (PMID 36860429)

Effects on cell and tissue processes:
- the compound inhibits the reaction [bisphenol A results in increased acetyl-CoA carboxylase activity], in Liver (PMID 36860429)
- the compound inhibits the reaction [bisphenol A results in increased carnitine O-palmitoyltransferase activity], in Liver (PMID 36860429)
- the compound inhibits the reaction [bisphenol A results in decreased glutathione peroxidase activity], in Liver (PMID 36860429)
- the compound inhibits the reaction [bisphenol A results in increased glycerol-3-phosphate O-acyltransferase activity], in Liver (PMID 36860429)
- the compound inhibits the reaction [bisphenol A results in increased lipid droplet formation], in Liver (PMID 36860429)
- the compound inhibits the reaction [bisphenol A results in decreased superoxide dismutase activity], in Liver (PMID 36860429)
- the compound inhibits the reaction [[bisphenol A affects triglyceride metabolic process] which results in increased abundance of Triglycerides], in Liver (PMID 36860429)

Compound: Inositol (MeSH D007294)
